Organism: Burkholderia mallei (strain NCTC 10247)

Sub-pathway: 7,8-dihydroneopterin triphosphate from GTP
Step 1 of 1: GTP cyclohydrolase FolE2, gene folE2 (BMA10247_A0366), UniProt A3MBD3, EC 3.5.4.16
  GTP + H2O = 7,8-dihydroneopterin 3'-triphosphate + formate + H(+) [RHEA:17473]
  Function: Converts GTP to 7,8-dihydroneopterin triphosphate.
  Evidence for the pathway: by sequence model

Pathway: 7,8-dihydroneopterin triphosphate biosynthesis (cofactor biosynthesis) in Burkholderia mallei (strain NCTC 10247).
